Organism: Triticum aestivum (Wheat)

Member: Homogentisate geranylgeranyltransferase, gene HGGT, UniProt Q7XB13, EC 2.5.1.116
  homogentisate + (2E,6E,10E)-geranylgeranyl diphosphate + H(+) = 6-geranylgeranyl-2-methylbenzene-1,4-diol + CO2 + diphosphate [RHEA:38003]
  Location: Plastid, chloroplast membrane; Multi-pass membrane protein
  Evidence for the pathway: curator inference
Member: Probable phytol kinase, chloroplastic, UniProt Q2N2K3, EC 2.7.1.182
  phytol + CTP = phytyl phosphate + CDP + H(+) [RHEA:38055]
  Location: Plastid, chloroplast membrane; Multi-pass membrane protein
  Function: Involved in the activation and reutilization of phytol from chlorophyll degradation in plant metabolism, including tocopherol biosynthesis. Catalyzes the conversion of phytol to phytol monophosphate (PMP) (By similarity).

Pathway: tocopherol biosynthesis (cofactor biosynthesis) in Triticum aestivum (Wheat).
